Photorespiration: steps and enzymes across species

Class: Photosynthesis. Curated in 6 organisms.

Sub-pathway: glycine from 2-phosphoglycolate
Step 2 of 3:
- Glycolate oxidase 1 (EC 1.1.3.15), 4 proteins: glycolate + O2 = glyoxylate + H2O2
- Glycolate oxidase 3 (EC 1.1.3.15), 3 proteins: glycolate + O2 = glyoxylate + H2O2
- Glycolate oxidase 2 (EC 1.1.3.15), 3 proteins: glycolate + O2 = glyoxylate + H2O2
- Glycolate oxidase 5 (EC 1.1.3.15), 2 proteins: glycolate + O2 = glyoxylate + H2O2
- Glycolate oxidase (EC 1.1.3.15), 1 protein: glycolate + O2 = glyoxylate + H2O2; a (2S)-2-hydroxycarboxylate + O2 = a 2-oxocarboxylate + H2O2

Sub-pathway: 3-phospho-D-glycerate from glycine
Step 3 of 4:
- Glycerate dehydrogenase (EC 1.1.1.29), 1 protein: (R)-glycerate + NAD(+) = 3-hydroxypyruvate + NADH + H(+)
- Glycerate dehydrogenase HPR, peroxisomal (EC 1.1.1.29), 1 protein: (R)-glycerate + NAD(+) = 3-hydroxypyruvate + NADH + H(+)
Step 4 of 4:
- D-glycerate 3-kinase, chloroplastic (EC 2.7.1.31), 1 protein: (R)-glycerate + ATP = (2R)-3-phosphoglycerate + ADP + H(+)
